# HSPB1
Organism: Homo sapiens
Identifier: P04792
Protein name: Heat shock protein beta-1

Regulation collected from pathway and interaction resources:
MAPKAPK2 (MAP kinase-activated protein kinase 2) inhibits (majority of sources) or activates HSPB1 [ACSN, BioGRID, Cui2007, HINT, HPRD, HPRD-phos, Lit-BM-17, PhosphoPoint, PhosphoSite, REACH, RLIMS-P, SIGNOR, SPIKE, Sparser, Wang, dbPTM, iPTMnet, phosphoELM; PMID 10978313, 11274345, 11844797, 21131586, 10383393, 11042204, 11839738, 12740362, 12829704, 14499342, 14688255, 15850461, 17170118, 18326031, 21575178, 26616734, 8774846, 8995385, 1332886, 16565220, 16964243, 17924679, 18088087, 18212344, 18578522, 18669648, 18691976, 18707149, 18767875, 19007248, 19415658, 19562805, 19651622, 19664994, 19664995, 19691289, 20058876, 20068231, 20166139, 20230923, 7799959, 11383510, 12096113, 15302935, 15728188, 16097034, 17081983, 1730670, 93076920, 25241761, 12367505, 14612593, 15581903, 15682460, 16840785, 16840786, 17697330, 18477563, 18720982, 18950704, 19597476, 20044836, 20886841, 21245386, 21357508, 21423207, 21989268, 23950959, 24421331, 25675293, 25728673, 26887051, 32570757, 34477462, 34516752, 34851698, 14717697, 17576778, 20626350, 23112078, 25048900, 25257914, 28460458, 28850076, 29330367, 33987205, 8307152, 12377770, 15976317, 18187866, 19166925, 19369195, 19413330]
MAPKAPK3 (MAP kinase-activated protein kinase 3) activates HSPB1 [ACSN, Cui2007, HINT, HPRD, HPRD-phos, KEGG, Lit-BM-17, PhosphoPoint, PhosphoSite, REACH, RLIMS-P, SIGNOR, SPIKE, Sparser, Wang, dbPTM, iPTMnet, phosphoELM; PMID 10978313, 11274345, 21575178, 8774846, 1332886, 16565220, 16964243, 17924679, 18088087, 18212344, 18578522, 18669648, 18691976, 18707149, 18767875, 19007248, 19415658, 19562805, 19651622, 19664994, 19664995, 19691289, 20058876, 20068231, 20166139, 20230923, 25241761, 34516752, 18266962, 10383393, 17081983]
PRKD1 (Serine/threonine-protein kinase D1) activates HSPB1 [HINT, HPRD, InnateDB, PhosphoSite, REACH, RLIMS-P, SPIKE, Sparser, iPTMnet, phosphoELM; PMID 15728188, 18440775, 11912188, 12740362, 14749215, 15249501, 1730670, 18510930, 24816797, 25189701, 25525152, 33477989, 34498800, 18720982, 19767773, 20621068, 22357851, 24323422, 25747583, 28361035, 33557752]
RPS6KB2 (Ribosomal protein S6 kinase beta-2) acts on HSPB1 [HPRD, PhosphoNetworks, PhosphoPoint, PhosphoSite, iPTMnet, phosphoELM; PMID 10383393, 11383510, 12096113, 1332886, 15302935, 15728188, 16097034, 16565220, 16964243, 17081983, 1730670, 18088087, 7799959, 93076920]
PKD1 (Polycystin-1) acts on HSPB1 [Adhesome, HPRD, PhosphoSite, REACH, Sparser, iPTMnet, phosphoELM; PMID 15728188, 1332886, 15302935, 16097034, 16565220, 16964243, 17081983, 1730670, 18088087, 7799959, 93076920, 28361035]
MAPKAPK5 (MAP kinase-activated protein kinase 5) activates HSPB1 [ACSN, BioGRID, Cui2007, HINT, HPRD, KEGG, NCI-PID, PhosphoPoint, REACH, RLIMS-P, Reactome, Sparser, Wang, iPTMnet; PMID 10978313, 11274345, 9628874, 19166925, 21575178, 22983196, 24309468, 28460458]
AKT1 (RAC-alpha serine/threonine-protein kinase) inhibits HSPB1 [Adhesome, HINT, HPRD, Lit-BM-17, PhosphoSite, REACH, SIGNOR, Sparser, iPTMnet, phosphoELM; PMID 11042204, 12740362, 17510053, 23397142, 19593530, 22983196]
PRKG1 (cGMP-dependent protein kinase 1) inhibits HSPB1 [HPRD, NetworKIN, PhosphoSite, RLIMS-P, SIGNOR, iPTMnet, phosphoELM; PMID 17570479, 17351657, 21131586, 33524056, 11383510, 19593530]
HSPB8 (Heat shock protein beta-8) acts on HSPB1 [BioGRID, HINT, HPRD, Lit-BM-17, PhosphoPoint, SPIKE; PMID 15122253, 11342557, 14594798, 17145710]
PRKCD (Protein kinase C delta type) inhibits HSPB1 [BioGRID, REACH, SIGNOR, Sparser, iPTMnet; PMID 15731106, 21492875, 22974980]
AR (Androgen receptor) activates HSPB1 [NetPath, SPIKE, Wang; PMID 17974989, 19767773]
NTS (Neurotensin/neuromedin N) activates HSPB1 [REACH, Sparser, Wang; PMID 17570131, 28577984]
RPS6KA3 (Ribosomal protein S6 kinase alpha-3) acts on HSPB1 [NetworKIN, REACH, Sparser, iPTMnet; PMID 17570479, 27041561]
AKT2 (RAC-beta serine/threonine-protein kinase) inhibits HSPB1 [SIGNOR, iPTMnet; PMID 19593530]
AKT3 (RAC-gamma serine/threonine-protein kinase) inhibits HSPB1 [SIGNOR, iPTMnet; PMID 19593530]
AVP (Vasopressin-neurophysin 2-copeptin) activates HSPB1 [REACH, RLIMS-P, Sparser, Wang; PMID 15258903]
PPP2CA (Serine/threonine-protein phosphatase 2A catalytic subunit alpha isoform) acts on HSPB1 [DEPOD; PMID 7510704]
PPP2CB (Serine/threonine-protein phosphatase 2A catalytic subunit beta isoform) acts on HSPB1 [DEPOD; PMID 7510704]
PPP3CA (Protein phosphatase 3 catalytic subunit alpha) acts on HSPB1 [DEPOD; PMID 7510704]
PPP3CB (Serine/threonine-protein phosphatase 2B catalytic subunit beta isoform) acts on HSPB1 [DEPOD; PMID 7510704]
PPP3CC (Serine/threonine-protein phosphatase 2B catalytic subunit gamma isoform) acts on HSPB1 [DEPOD; PMID 7510704]
PRKG2 (cGMP-dependent protein kinase 2) inhibits HSPB1 [SIGNOR, iPTMnet; PMID 19593530]
PSIP1 (PC4 and SFRS1-interacting protein) activates HSPB1 [SPIKE; PMID 11350077]
RPS6KB1 (Ribosomal protein S6 kinase beta-1) inhibits HSPB1 [SIGNOR, iPTMnet; PMID 19593530]
Signalling regulators without a cited paper, each acts on HSPB1: ATM [SPIKE]; PRKACA [HPRD, PhosphoSite, iPTMnet, phosphoELM]
Signalling regulators without a cited paper, each activates HSPB1: ESR1, MAPK1, MAPK11 [Wang]; MAP2K2 [Cui2007, Wang]; MAPK14 [KEGG, PhosphoSite, Wang, iPTMnet]; NEK3, TBK1 [PhosphoNetworks, Wang]
Signalling regulators without a cited paper, each inhibits HSPB1: HSPB6, SNCA [Wang]
ESR1 (Estrogen receptor) induces transcription of HSPB1 [ENCODE-proximal, ExTRI, PAZAR, ReMap, RegNetwork, TRED, TRRUST, DoRothEA confidence A; PMID 10960840, 11174852, 15833836, 8923463]
HSF4 (Heat shock factor protein 4) induces transcription of HSPB1 [ExTRI, GEREDB, NTNU.Curated; PMID 20620219, 8972228]
JUN (Transcription factor Jun) induces transcription of HSPB1 [ExTRI, GEREDB, NTNU.Curated; PMID 12832543, 20566634]
SP1 (Transcription factor Sp1) induces transcription of HSPB1 [DoRothEA-A, ExTRI, HTRI, HTRIdb, ReMap, RegNetwork, TRED, DoRothEA confidence A; PMID 8923463, 9328340]
STAT3 (Signal transducer and activator of transcription 3) induces transcription of HSPB1 [GEREDB, ReMap, TRRUST, DoRothEA confidence A; PMID 14715258, 16527988]
ATF3 (Cyclic AMP-dependent transcription factor ATF-3) induces transcription of HSPB1 [ARACNe-GTEx, ExTRI, NTNU.Curated, ReMap, DoRothEA confidence C; PMID 12832543]
STAT1 (Signal transducer and activator of transcription 1-alpha/beta) induces transcription of HSPB1 [GEREDB, PAZAR, RegNetwork, TRED, DoRothEA confidence A; PMID 12917439]
Transcription factors without a cited paper, each regulates transcription of HSPB1: TFAP2A [ReMap, RegNetwork, TRED, DoRothEA confidence B]
hsa-miR-939-3p targets the mRNA of HSPB1 [ncRDeathDB; PMID 25655337]
hsa-miR-939-5p targets the mRNA of HSPB1 [ncRDeathDB; PMID 25655337]
Phosphorylation at Ser15 by MAPKAPK2 [HPRD, KEA, PhosphoSite, REACH, RLIMS-P, SIGNOR, Sparser, dbPTM, phosphoELM; PMID 1332886, 16565220, 18088087, 18212344, 18669648, 18691976, 18767875, 19007248, 19562805, 19651622, 19664994, 20058876, 20068231, 20166139, 20230923, 10383393, 11383510, 12096113, 15302935, 16964243, 7799959, 93076920, 14717697, 17576778, 18720982, 20626350, 21575178, 25048900, 28460458, 28850076, 33987205, 34516752, 17081983, 8774846]; MAPKAPK3 [HPRD, KEA, PhosphoSite, REACH, SIGNOR, Sparser, dbPTM, phosphoELM; PMID 1332886, 16565220, 18088087, 18212344, 18669648, 18691976, 18767875, 19007248, 19562805, 19651622, 19664994, 20058876, 20068231, 20166139, 20230923, 8774846, 34516752, 10383393, 16964243, 17081983]; PRKG1 [HPRD, KEA, PhosphoSite, phosphoELM; PMID 17570479]; RPS6KB1 [SIGNOR; PMID 19593530]
Phosphorylation at Ser78 by MAPKAPK2 [HPRD, KEA, PhosphoSite, REACH, RLIMS-P, SIGNOR, Sparser, dbPTM, phosphoELM; PMID 1332886, 18212344, 18767875, 20058876, 20068231, 10383393, 11383510, 12096113, 15302935, 17081983, 1730670, 7799959, 93076920, 12367505, 17576778, 18720982, 18950704, 20626350, 21575178, 23112078, 25048900, 28460458, 29330367, 34516752, 8307152, 15976317, 19166925, 8774846]; RPS6KB2 [HPRD, KEA, PhosphoNetworks, PhosphoSite, phosphoELM; PMID 10383393, 11383510, 12096113, 1332886, 15302935, 17081983, 1730670, 7799959, 93076920]; MAPKAPK3 [HPRD, KEA, PhosphoSite, REACH, RLIMS-P, SIGNOR, Sparser, phosphoELM; PMID 1332886, 18212344, 18767875, 20058876, 20068231, 8774846, 21575178, 34516752]; PRKG1 [HPRD, PhosphoSite, SIGNOR, phosphoELM; PMID 19593530]; RPS6KB1 [SIGNOR; PMID 19593530]; PRKCD [REACH, SIGNOR, Sparser; PMID 22974980]; PRKG2 [SIGNOR; PMID 19593530]; PRKACA [HPRD, PhosphoSite, phosphoELM]
Phosphorylation at Ser82 by MAPKAPK2 [HPRD, KEA, PhosphoSite, REACH, SIGNOR, Sparser, dbPTM, phosphoELM; PMID 1332886, 16565220, 16964243, 17924679, 18088087, 18212344, 18578522, 18669648, 18691976, 18707149, 18767875, 19007248, 19415658, 19562805, 19651622, 19664994, 19664995, 19691289, 20058876, 20068231, 20166139, 15302935, 15728188, 16097034, 17081983, 1730670, 7799959, 93076920, 12367505, 18720982, 20626350, 21575178, 25048900, 28460458, 34516752, 8307152, 10383393, 15976317, 18187866, 19166925, 19369195, 19413330, 8774846]; MAPKAPK3 [HPRD, KEA, PhosphoSite, REACH, SIGNOR, Sparser, phosphoELM; PMID 1332886, 16565220, 16964243, 17924679, 18088087, 18212344, 18578522, 18669648, 18691976, 18707149, 18767875, 19007248, 19415658, 19562805, 19651622, 19664994, 19664995, 19691289, 20058876, 20068231, 20166139, 8774846, 34516752]; PKD1 [HPRD, KEA, PhosphoSite, REACH, Sparser, phosphoELM; PMID 1332886, 15302935, 15728188, 16097034, 16565220, 16964243, 17081983, 1730670, 18088087, 7799959, 93076920, 28361035]; RPS6KB2 [HPRD, KEA, PhosphoNetworks, PhosphoSite, phosphoELM; PMID 1332886, 15302935, 15728188, 16097034, 16565220, 16964243, 17081983, 1730670, 18088087, 7799959, 93076920]; PRKD1 [HPRD, PhosphoSite, REACH, RLIMS-P, Sparser, phosphoELM; PMID 18440775, 18720982, 19767773, 20621068, 24323422, 25747583, 28361035, 33557752, 15728188]; PRKCD [REACH, SIGNOR, Sparser; PMID 21492875, 22974980]; AKT1 [HPRD, PhosphoSite, REACH, SIGNOR, Sparser, phosphoELM; PMID 19593530, 22983196]; PRKG1 [HPRD, PhosphoSite, SIGNOR, phosphoELM; PMID 19593530]; RPS6KB1 [SIGNOR; PMID 19593530]; AKT2 [SIGNOR; PMID 19593530]; PRKG2 [SIGNOR; PMID 19593530]; AKT3 [SIGNOR; PMID 19593530]; PRKACA [HPRD, PhosphoSite, phosphoELM]
Phosphorylation at Thr143 by PRKG1 [PhosphoSite, RLIMS-P, SIGNOR; PMID 11383510, 19593530]; PRKG2 [SIGNOR; PMID 19593530]; PRKACA [PhosphoSite]
Phosphorylation at Ser176 by MAPK14 [PhosphoSite]
Binding partners, no direction known: ACTB [Adhesome, Wang; PMID 11960785]; ACTN1 [Adhesome, Lit-BM-17; PMID 25277244]; ARHGEF7 [Adhesome, Lit-BM-17; PMID 25277244]; BAG3 [HINT, IntAct, Lit-BM-17; PMID 25277244, 26496610, 30559338, 25036637, 32814053]; CALR [Adhesome, Lit-BM-17; PMID 25277244]; CFTR [HINT, SPIKE; PMID 17110338, 26618866, 29924966, 17145710]; CHUK [HINT, InnateDB; PMID 16840786, 19331697]; CRYAA [HINT, HPRD, IntAct, Lit-BM-17, SPIKE; PMID 11700327, 12601044, 24453475, 33961781, 32814053]; CRYAB [BioGRID, DIP, HINT, HPRD, IntAct, Lit-BM-17, SPIKE; PMID 17916631, 20863832, 18330356, 11700327, 12601044, 1560006, 23188086, 23532854, 28919577, 33961781, 26186194]; CRYBB2 [HPRD, Lit-BM-17, SPIKE; PMID 11700327]; CRYGC [HINT, HPRD; PMID 11700327, 12601044]; EIF4G1 [HPRD, SPIKE; PMID 10859165]; F13A1 [DIP, Lit-BM-17; PMID 7915282, 23397142]; FXR1 [HINT, Lit-BM-17; PMID 25277244]; GAPDH [Cui2007, Wang]; HNRNPD [HINT, Lit-BM-17; PMID 18573886, 21245386, 23530064]; HSPB1 [HINT, IntAct, Lit-BM-17, NetPath; PMID 10383393, 11003656, 15581903, 21641913, 24711386, 25277244, 26243512, 28130664, 30385828, 31131323, 32417755, 22365833, 25036637, 12897149]; IGSF21 [HPRD, SPIKE; PMID 16169070, 17145710]; IKBKB [HINT, InnateDB; PMID 16840786, 19331697]; ILK [Adhesome, HINT, SPIKE; PMID 17353931, 25852190, 17145710]; LRIF1 [HPRD, SPIKE; PMID 16169070]; MED31 [HPRD, SPIKE; PMID 16169070]; NEK10 [HINT, Lit-BM-17; PMID 25277244, 32368190]; NEXN [Adhesome, Lit-BM-17; PMID 25277244]; PDZK1 [Cui2007, Wang]; PELO [HINT, IntAct, Lit-BM-17; PMID 25277244, 32814053]; PPA1 [HPRD, SPIKE; PMID 16169070]; PPM1A [HINT, Lit-BM-17; PMID 25277244, 21988832]; PSMA3 [Lit-BM-17, Wang; PMID 25277244]; PSMA6 [Lit-BM-17, Wang; PMID 25277244]
Binding partners, no direction known: PSMB2 [Lit-BM-17, Wang; PMID 25277244]; PSMC1 [Lit-BM-17, Wang; PMID 25277244]; PSMC6 [HINT, InnateDB, Wang; PMID 12897149]; PSMD1 [Lit-BM-17, Wang; PMID 25277244]; PSMD6 [SPIKE, Wang; PMID 17145710]; RPSA [HINT, IntAct, Lit-BM-17; PMID 25277244, 32814053]; SNW1 [HINT, Lit-BM-17; PMID 20467437, 25277244]; SQSTM1 [BioGRID, Lit-BM-17; PMID 30669930, 25277244]; STUB1 [HINT, IntAct, Lit-BM-17; PMID 25277244, 32814053]; TGFB1I1 [Adhesome, BioGRID, HPRD, Lit-BM-17, SPIKE, Wang; PMID 11546764, 25814672, 24831009, 16713569]; VIM [Adhesome, Lit-BM-17; PMID 25277244]; YWHAZ [HINT, IntAct, Lit-BM-17, SPIKE; PMID 15161933, 25277244, 20618440]

Intercellular roles and location: ecm, extracellular, intracellular
NetPath pathways: Androgen receptor (AR); Follicle-stimulating hormone (FSH); Interleukin-3 (IL-3); Interleukin-6 (IL-6); Leptin; Tumor necrosis factor (TNF) alpha